Reaction catalysed:
- iminosuccinate + dihydroxyacetone phosphate = quinolinate + phosphate + 2 H2O + H(+)
Rhea reactions: iminosuccinate + dihydroxyacetone phosphate = quinolinate + phosphate + 2 H2O + H(+) (RHEA:25888)
Cofactors recorded on its proteins: [4Fe-4S] cluster (248)
Pathways recorded on its proteins:
- Cofactor biosynthesis; NAD(+) biosynthesis; quinolinate from iminoaspartate (248)
- Alkaloid biosynthesis; nicotine biosynthesis (2)

Swiss-Prot proteins (248 in 245 organisms):
- Acidobacterium capsulatum (strain ATCC 51196 / DSM 11244 / BCRC 80197 / JCM 7670 / NBRC 15755 / NCIMB 13165 / 161): nadA (C1F557)
- Agrobacterium fabrum (strain C58 / ATCC 33970) (Agrobacterium tumefaciens (strain C58)): nadA (Q8U8J3)
- Alkaliphilus metalliredigens (strain QYMF): nadA (A6TJ92)
- Anoxybacillus flavithermus (strain DSM 21510 / WK1): nadA (B7GIR9)
- Aquifex aeolicus (strain VF5): nadA (O67730)
- Arabidopsis thaliana (Mouse-ear cress): QS (Q9FGS4)
- Bacillus anthracis: nadA (Q81LG1)
- Bacillus anthracis (strain A0248): nadA (C3P9B5)
- Bacillus anthracis (strain CDC 684 / NRRL 3495): nadA (C3L6V9)
- Bacillus cereus (strain 03BB102): nadA (C1ETM6)
- Bacillus cereus (strain AH187): nadA (B7HQI6)
- Bacillus cereus (strain AH820): nadA (B7JQ14)
- Bacillus cereus (strain ATCC 10987 / NRS 248): nadA (Q730A4)
- Bacillus cereus (strain ATCC 14579 / DSM 31 / CCUG 7414 / JCM 2152 / NBRC 15305 / NCIMB 9373 / NCTC 2599 / NRRL B-3711): nadA (Q817V8)
- Bacillus cereus (strain B4264): nadA (B7HE61)
- Bacillus cereus (strain G9842): nadA (B7IIT9)
- Bacillus cereus (strain Q1): nadA (B9IZ04)
- Bacillus cereus (strain ZK / E33L): nadA (Q634B5)
- Bacillus cytotoxicus (strain DSM 22905 / CIP 110041 / 391-98 / NVH 391-98): nadA (A7GTA8)
- Bacillus licheniformis (strain ATCC 14580 / DSM 13 / JCM 2505 / CCUG 7422 / NBRC 12200 / NCIMB 9375 / NCTC 10341 / NRRL NRS-1264 / Gibson 46): nadA (Q65GN4)
- Bacillus mycoides (strain KBAB4) (Bacillus weihenstephanensis): nadA (A9VIQ3)
- Bacillus pumilus (strain SAFR-032): nadA (A8FFS2)
- Bacillus subtilis (strain 168): nadA (Q9KWZ1)
- Bacillus thuringiensis (strain Al Hakam): nadA (A0RJ35)
- Bacillus thuringiensis subsp. konkukian (strain 97-27): nadA (Q6HD97)
- Bacillus velezensis (strain DSM 23117 / BGSC 10A6 / LMG 26770 / FZB42) (Bacillus amyloliquefaciens subsp. plantarum): nadA (A7Z774)
- Burkholderia ambifaria (strain ATCC BAA-244 / DSM 16087 / CCUG 44356 / LMG 19182 / AMMD) (Burkholderia cepacia (strain AMMD)): nadA (Q0BCL4)
- Burkholderia ambifaria (strain MC40-6): nadA (B1YV98)
- Burkholderia cenocepacia (strain HI2424): nadA (A0K9S9)
- Burkholderia lata (strain ATCC 17760 / DSM 23089 / LMG 22485 / NCIMB 9086 / R18194 / 383): nadA (Q39DN4)
- Burkholderia mallei (strain ATCC 23344): nadA (Q62HM0)
- Burkholderia mallei (strain NCTC 10229): nadA (A2S4Z4)
- Burkholderia mallei (strain NCTC 10247): nadA (A3MN00)
- Burkholderia mallei (strain SAVP1): nadA (A1V6U5)
- Burkholderia orbicola (strain AU 1054): nadA (Q1BUA7)
- Burkholderia orbicola (strain MC0-3): nadA (B1JXB7)
- Burkholderia pseudomallei (strain 1106a): nadA (A3NSD8)
- Burkholderia pseudomallei (strain 668): nadA (A3N6Q4)
- Burkholderia pseudomallei (strain K96243): nadA (Q63WH7)
- Burkholderia thailandensis (strain ATCC 700388 / DSM 13276 / CCUG 48851 / CIP 106301 / E264): nadA (Q2T0G7)
- Caldicellulosiruptor bescii (strain ATCC BAA-1888 / DSM 6725 / KCTC 15123 / Z-1320) (Anaerocellum thermophilum): nadA (B9MRK8)
- Caldicellulosiruptor saccharolyticus (strain ATCC 43494 / DSM 8903 / Tp8T 6331): nadA (A4XKC7)
- Caulobacter vibrioides (strain ATCC 19089 / CIP 103742 / CB 15) (Caulobacter crescentus): nadA (Q9A4C4)
- Caulobacter vibrioides (strain NA1000 / CB15N) (Caulobacter crescentus): nadA (B8H2F3)
- Chlorobaculum parvum (strain DSM 263 / NCIMB 8327) (Chlorobium vibrioforme subsp. thiosulfatophilum): nadA (B3QM61)
- Chlorobaculum tepidum (strain ATCC 49652 / DSM 12025 / NBRC 103806 / TLS) (Chlorobium tepidum): nadA (Q8KEW2)
- Chlorobium phaeobacteroides (strain DSM 266 / SMG 266 / 2430): nadA (A1BEP5)
- Chloroherpeton thalassium (strain ATCC 35110 / GB-78): nadA (B3QS01)
- Citrifermentans bemidjiense (strain ATCC BAA-1014 / DSM 16622 / JCM 12645 / Bem) (Geobacter bemidjiensis): nadA (B5EC56)
- Clostridioides difficile (strain 630) (Peptoclostridium difficile): nadA (Q185P4)
- Clostridium acetobutylicum (strain ATCC 824 / DSM 792 / JCM 1419 / IAM 19013 / LMG 5710 / NBRC 13948 / NRRL B-527 / VKM B-1787 / 2291 / W): nadA (Q97K94)
- Clostridium kluyveri (strain ATCC 8527 / DSM 555 / NBRC 12016 / NCIMB 10680 / K1): nadA (A5N670)
- Clostridium kluyveri (strain NBRC 12016): nadA (B9DZP5)
- Clostridium novyi (strain NT): nadA (A0Q1U7)
- Clostridium perfringens (strain 13 / Type A): nadA (Q8XNE3)
- Clostridium perfringens (strain ATCC 13124 / DSM 756 / JCM 1290 / NCIMB 6125 / NCTC 8237 / Type A): nadA (Q0TU51)
- Clostridium perfringens (strain SM101 / Type A): nadA (Q0SVZ5)
- Corynebacterium glutamicum (strain ATCC 13032 / DSM 20300 / JCM 1318 / BCRC 11384 / CCUG 27702 / LMG 3730 / NBRC 12168 / NCIMB 10025 / NRRL B-2784 / 534): nadA (Q8NRI0)
- Cyanophora paradoxa: nadA (P31179)
- Cyanothece sp. (strain PCC 7425 / ATCC 29141): nadA (B8HNE6)
- Dehalococcoides mccartyi (strain ATCC BAA-2100 / JCM 16839 / KCTC 5957 / BAV1): nadA (A5FPF7)
- Dehalococcoides mccartyi (strain ATCC BAA-2266 / KCTC 15142 / 195) (Dehalococcoides ethenogenes (strain 195)): nadA (Q3Z663)
- Dehalococcoides mccartyi (strain CBDB1): nadA (Q3ZW59)
- Desulforudis audaxviator (strain MP104C): nadA (B1I1G4)
- Ectopseudomonas mendocina (strain ymp) (Pseudomonas mendocina): nadA (A4XRT1)
- Ehrlichia canis (strain Jake): nadA (Q3YT89)
- Ehrlichia chaffeensis (strain ATCC CRL-10679 / Arkansas): nadA (O05104)
- Enterobacter sp. (strain 638): nadA (A4W892)
- Erwinia tasmaniensis (strain DSM 17950 / CFBP 7177 / CIP 109463 / NCPPB 4357 / Et1/99): nadA (B2VBT3)
- Escherichia coli (strain 55989 / EAEC): nadA (B7LAF1)
- Escherichia coli (strain ATCC 8739 / DSM 1576 / NBRC 3972 / NCIMB 8545 / WDCM 00012 / Crooks): nadA (B1IXY6)
- Escherichia coli (strain K12 / DH10B): nadA (B1X6S4)
- Escherichia coli (strain K12 / MC4100 / BW2952): nadA (C4ZXS1)
- Escherichia coli (strain K12): nadA (P11458)
- Escherichia coli (strain SE11): nadA (B6I7Q4)
- Escherichia coli (strain SMS-3-5 / SECEC): nadA (B1LM42)
- Escherichia coli (strain UTI89 / UPEC): nadA (Q1REI1)
- Escherichia coli O127:H6 (strain E2348/69 / EPEC): nadA (B7ULM3)
- Escherichia coli O139:H28 (strain E24377A / ETEC): nadA (A7ZJC5)
- Escherichia coli O157:H7: nadA (Q8X963)
- Escherichia coli O17:K52:H18 (strain UMN026 / ExPEC): nadA (B7N9Z2)
- Escherichia coli O1:K1 / APEC: nadA (A1A8Z3)
- Escherichia coli O45:K1 (strain S88 / ExPEC): nadA (B7MGK7)
- Escherichia coli O6:H1 (strain CFT073 / ATCC 700928 / UPEC): nadA (Q8FJS7)
- Escherichia coli O6:K15:H31 (strain 536 / UPEC): nadA (Q0TJV1)
- Escherichia coli O7:K1 (strain IAI39 / ExPEC): nadA (B7NMW2)
- Escherichia coli O8 (strain IAI1): nadA (B7M6B3)
- Escherichia coli O81 (strain ED1a): nadA (B7MPN4)
- Escherichia coli O9:H4 (strain HS): nadA (A7ZY06)
- Escherichia fergusonii (strain ATCC 35469 / DSM 13698 / CCUG 18766 / IAM 14443 / JCM 21226 / LMG 7866 / NBRC 102419 / NCTC 12128 / CDC 0568-73): nadA (B7LKL5)
- Fusobacterium nucleatum subsp. nucleatum (strain ATCC 25586 / DSM 15643 / BCRC 10681 / CIP 101130 / JCM 8532 / KCTC 2640 / LMG 13131 / VPI 4355): nadA (Q8R6C9)
- Geobacillus kaustophilus (strain HTA426): nadA (Q5KWQ2)
- Geobacillus sp. (strain WCH70): nadA (C5D5F6)
- Geobacillus thermodenitrificans (strain NG80-2): nadA (A4IRC0)
- Geobacter metallireducens (strain ATCC 53774 / DSM 7210 / GS-15): nadA (Q39PS5)
- Geobacter sp. (strain M21): nadA (C6E657)
- Geobacter sulfurreducens (strain ATCC 51573 / DSM 12127 / PCA): nadA (Q74H71)
- Geotalea uraniireducens (strain Rf4) (Geobacter uraniireducens): nadA (A5GDD6)
- Gloeothece citriformis (strain PCC 7424) (Cyanothece sp. (strain PCC 7424)): nadA (B7KBV9)
- Hahella chejuensis (strain KCTC 2396): nadA (Q2SCM1)
- Halalkalibacterium halodurans (strain ATCC BAA-125 / DSM 18197 / FERM 7344 / JCM 9153 / C-125) (Bacillus halodurans): nadA (Q9KDJ3)
- Haloarcula marismortui (strain ATCC 43049 / DSM 3752 / JCM 8966 / VKM B-1809) (Halobacterium marismortui): nadA (Q5UXB3)
- Halobacterium salinarum (strain ATCC 29341 / DSM 671 / R1): nadA (B0R6K3)
- Halobacterium salinarum (strain ATCC 700922 / JCM 11081 / NRC-1) (Halobacterium halobium): nadA (Q9HNZ1)
- Helicobacter pylori (strain ATCC 700392 / 26695) (Campylobacter pylori): nadA (O25910)
- Helicobacter pylori (strain HPAG1): nadA (Q1CRQ2)
- Helicobacter pylori (strain J99 / ATCC 700824) (Campylobacter pylori J99): nadA (Q9ZJN1)
- Herminiimonas arsenicoxydans: nadA (A4G431)
- Herpetosiphon aurantiacus (strain ATCC 23779 / DSM 785 / 114-95): nadA (A9B1Q2)
- Leptospira interrogans serogroup Icterohaemorrhagiae serovar Lai (strain 56601): nadA (Q8F8D9)
- Leptospira interrogans serogroup Icterohaemorrhagiae serovar copenhageni (strain Fiocruz L1-130): nadA (Q72N73)
- Listeria innocua serovar 6a (strain ATCC BAA-680 / CLIP 11262): nadA (Q929Z0)
- Listeria monocytogenes serotype 4a (strain HCC23): nadA (B8DBQ6)
- Listeria monocytogenes serotype 4b (strain CLIP80459): nadA (C1KWW9)
- Listeria monocytogenes serotype 4b (strain F2365): nadA (Q71XZ5)
- Listeria monocytogenes serovar 1/2a (strain ATCC BAA-679 / EGD-e): nadA (Q8Y5N2)
- Lysinibacillus sphaericus (strain C3-41): nadA (B1HY35)
- Marinobacter nauticus (strain ATCC 700491 / DSM 11845 / VT8) (Marinobacter aquaeolei): nadA (A1U1B1)
- Mesorhizobium japonicum (strain LMG 29417 / CECT 9101 / MAFF 303099) (Mesorhizobium loti (strain MAFF 303099)): nadA1 (Q98AV7), nadA2 (Q982F2)
- Methanocaldococcus jannaschii (strain ATCC 43067 / DSM 2661 / JAL-1 / JCM 10045 / NBRC 100440) (Methanococcus jannaschii): nadA (Q57850)
- Methanopyrus kandleri (strain AV19 / DSM 6324 / JCM 9639 / NBRC 100938): nadA (Q8TZ66)
- Methanoregula boonei (strain DSM 21154 / JCM 14090 / 6A8): nadA (A7IA72)
- Methanosarcina acetivorans (strain ATCC 35395 / DSM 2834 / JCM 12185 / C2A): nadA1 (Q8TS46), nadA2 (Q8TME2)
- Methanosarcina barkeri (strain Fusaro / DSM 804): nadA (Q46BD7)
- Methanosarcina mazei (strain ATCC BAA-159 / DSM 3647 / Goe1 / Go1 / JCM 11833 / OCM 88) (Methanosarcina frisia): nadA (Q8PV98)
- Methanothermobacter thermautotrophicus (strain ATCC 29096 / DSM 1053 / JCM 10044 / NBRC 100330 / Delta H) (Methanobacterium thermoautotrophicum): nadA (O27855)
- Microcystis aeruginosa (strain NIES-843 / IAM M-2473): nadA (B0JLU4)
- Mycobacterium avium (strain 104): nadA (A0QHI6)
- Mycobacterium bovis (strain ATCC BAA-935 / AF2122/97): nadA (P65498)
- Mycobacterium bovis (strain BCG / Pasteur 1173P2): nadA (A1KJ10)
- Mycobacterium bovis (strain BCG / Tokyo 172 / ATCC 35737 / TMC 1019): nadA (C1ANL6)
- Mycobacterium leprae (strain Br4923): nadA (B8ZR90)
- Mycobacterium leprae (strain TN): nadA (Q49622)
- Mycobacterium sp. (strain JLS): nadA (A3Q137)
- Mycobacterium sp. (strain KMS): nadA (A1UHL4)
- Mycobacterium sp. (strain MCS): nadA (Q1B7F9)
- Mycobacterium tuberculosis (strain ATCC 25177 / H37Ra): nadA (A5U2V0)
- Mycobacterium tuberculosis (strain ATCC 25618 / H37Rv): nadA (P9WJK1)
- Mycobacterium tuberculosis (strain CDC 1551 / Oshkosh): nadA (P9WJK0)
- Mycolicibacterium gilvum (strain PYR-GCK) (Mycobacterium gilvum (strain PYR-GCK)): nadA (A4T9M4)
- Mycolicibacterium paratuberculosis (strain ATCC BAA-968 / K-10) (Mycobacterium paratuberculosis): nadA (Q740Q3)
- Neisseria gonorrhoeae (strain ATCC 700825 / FA 1090): nadA (Q5F6I7)
- Neisseria meningitidis serogroup A / serotype 4A (strain DSM 15465 / Z2491): nadA (Q9JSX6)
- Neisseria meningitidis serogroup B (strain ATCC BAA-335 / MC58): nadA (Q9K105)
- Neisseria meningitidis serogroup C (strain 053442): nadA (A9M2J9)
- Neisseria meningitidis serogroup C / serotype 2a (strain ATCC 700532 / DSM 15464 / FAM18): nadA (A1KVN9)
- Nicotiana tabacum (Common tobacco): QS (A0A1S4BZI5), QS (A0A1S4CB73)
- Nocardioides sp. (strain ATCC BAA-499 / JS614): nadA (A1SLG6)
- Nostoc punctiforme (strain ATCC 29133 / PCC 73102): nadA (B2IYC1)
- Nostoc sp. (strain PCC 7120 / SAG 25.82 / UTEX 2576): nadA (Q8YN94)
- Oryza sativa subsp. japonica (Rice): QS (Q2QTL0)
- Paraburkholderia phymatum (strain DSM 17167 / CIP 108236 / LMG 21445 / STM815) (Burkholderia phymatum): nadA (B2JDZ5)
- Pectobacterium atrosepticum (strain SCRI 1043 / ATCC BAA-672) (Erwinia carotovora subsp. atroseptica): nadA (Q6D7E7)
- Pectobacterium carotovorum subsp. carotovorum (strain PC1): nadA (C6DCF2)
- Pelobacter propionicus (strain DSM 2379 / NBRC 103807 / OttBd1): nadA (A1AUZ4)
- Photobacterium profundum (strain SS9): nadA (Q6LP50)
- Photorhabdus laumondii subsp. laumondii (strain DSM 15139 / CIP 105565 / TT01) (Photorhabdus luminescens subsp. laumondii): nadA (Q7N6S3)
- Prochlorococcus marinus (strain MIT 9303): nadA (A2C9Z7)
- Prochlorococcus marinus (strain MIT 9313): nadA (Q7V7S6)
- Prosthecochloris aestuarii (strain DSM 271 / SK 413): nadA (B4S6K6)
- Pseudoalteromonas translucida (strain TAC 125): nadA (Q3IJ06)
- Pseudomonas aeruginosa (strain ATCC 15692 / DSM 22644 / CIP 104116 / JCM 14847 / LMG 12228 / 1C / PRS 101 / PAO1): nadA (Q9I4W9)
- Pseudomonas aeruginosa (strain UCBPP-PA14): nadA (Q02IG9)
- Pseudomonas entomophila (strain DSM 28517 / CCUG 61470 / CECT 7985 / L48): nadA (Q1I6G9)
- Pseudomonas fluorescens (strain Pf0-1): nadA (Q3K7X0)
- Pseudomonas paraeruginosa (strain DSM 24068 / PA7) (Pseudomonas aeruginosa (strain PA7)): nadA (A6V9L0)
- Pseudomonas putida (strain ATCC 700007 / DSM 6899 / JCM 31910 / BCRC 17059 / LMG 24140 / F1): nadA (A5VZW1)
- Pseudomonas putida (strain GB-1): nadA (B0KTH8)
- Pseudomonas syringae pv. syringae (strain B728a): nadA (Q4ZW81)
- Pseudomonas syringae pv. tomato (strain ATCC BAA-871 / DC3000): nadA (Q87Y50)
- Pyrobaculum aerophilum (strain ATCC 51768 / DSM 7523 / JCM 9630 / CIP 104966 / NBRC 100827 / IM2): nadA (Q8ZTS6)
- Pyrococcus abyssi (strain GE5 / Orsay): nadA (Q9V2R2)
- Pyrococcus furiosus (strain ATCC 43587 / DSM 3638 / JCM 8422 / Vc1): nadA (Q8TZL3)
- Pyrococcus horikoshii (strain ATCC 700860 / DSM 12428 / JCM 9974 / NBRC 100139 / OT-3): nadA (O57767)
- Ralstonia nicotianae (strain ATCC BAA-1114 / GMI1000) (Ralstonia solanacearum): nadA (Q8XWM5)
- Ralstonia pickettii (strain 12J): nadA (B2UAP5)
- Rhizobium meliloti (strain 1021) (Ensifer meliloti) (Sinorhizobium meliloti): nadA (Q92R33)
- Rhodopirellula baltica (strain DSM 10527 / NCIMB 13988 / SH1): nadA (Q7UNR5)
- Rippkaea orientalis (strain PCC 8801 / RF-1) (Cyanothece sp. (strain PCC 8801)): nadA (B7JYJ9)
- Ruminiclostridium cellulolyticum (strain ATCC 35319 / DSM 5812 / JCM 6584 / H10) (Clostridium cellulolyticum): nadA (B8I2A5)
- Saccharolobus solfataricus (strain ATCC 35092 / DSM 1617 / JCM 11322 / P2) (Sulfolobus solfataricus): nadA (Q97ZC4)
- Salmonella agona (strain SL483): nadA (B5F034)
- Salmonella choleraesuis (strain SC-B67): nadA (Q57RK0)
- Salmonella enteritidis PT4 (strain P125109): nadA (B5QX27)
- Salmonella gallinarum (strain 287/91 / NCTC 13346): nadA (B5R6A2)
- Salmonella heidelberg (strain SL476): nadA (B4TC11)
- Salmonella newport (strain SL254): nadA (B4SZF9)
- Salmonella paratyphi A (strain AKU_12601): nadA (B5BC59)
- Salmonella paratyphi A (strain ATCC 9150 / SARB42): nadA (Q5PCN5)
- Salmonella typhi: nadA (Q8Z8B8)
- Salmonella typhimurium (strain LT2 / SGSC1412 / ATCC 700720): nadA (P24519)
- Serratia proteamaculans (strain 568): nadA (A8GB96)
- Shewanella oneidensis (strain ATCC 700550 / JCM 31522 / CIP 106686 / LMG 19005 / NCIMB 14063 / MR-1): nadA (Q8EEN5)
- Shewanella sp. (strain ANA-3): nadA (A0KX39)
- Shewanella sp. (strain MR-4): nadA (Q0HIL9)
- Shewanella sp. (strain MR-7): nadA (Q0HVB6)
- Shigella boydii serotype 18 (strain CDC 3083-94 / BS512): nadA (B2TUY1)
- Shigella boydii serotype 4 (strain Sb227): nadA (Q324G9)
- Shigella dysenteriae serotype 1 (strain Sd197): nadA (Q32IH8)
- Shigella flexneri: nadA (Q93CP9)
- Shigella flexneri serotype 5b (strain 8401): nadA (Q0T6Y0)
- Shouchella clausii (strain KSM-K16) (Alkalihalobacillus clausii): nadA (Q5WHS1)
- Sinorhizobium fredii (strain NBRC 101917 / NGR234): nadA (C3M8U4)
- Sinorhizobium medicae (strain WSM419) (Ensifer medicae): nadA (A6U7C5)
- Sodalis glossinidius (strain morsitans): nadA (Q2NUL1)
- Staphylococcus carnosus (strain TM300): nadA (B9DMZ6)
- Streptomyces coelicolor (strain ATCC BAA-471 / A3(2) / M145): nadA (Q9F364)
- Sulfurihydrogenibium sp. (strain YO3AOP1): nadA (B2V9E3)
- Sulfurisphaera tokodaii (strain DSM 16993 / JCM 10545 / NBRC 100140 / 7) (Sulfolobus tokodaii): nadA (Q972D1)
- Synechococcus elongatus (strain ATCC 33912 / PCC 7942 / FACHB-805) (Anacystis nidulans R2): nadA (Q9L790)
- Synechococcus sp. (strain ATCC 27144 / PCC 6301 / SAUG 1402/1) (Anacystis nidulans): nadA (Q5N5W8)
- Synechocystis sp. (strain ATCC 27184 / PCC 6803 / Kazusa): nadA (P74578)
- Thermococcus gammatolerans (strain DSM 15229 / JCM 11827 / EJ3): nadA (C5A4G1)
- Thermococcus kodakarensis (strain ATCC BAA-918 / JCM 12380 / KOD1) (Pyrococcus kodakaraensis (strain KOD1)): nadA (Q5JFX9)
- Thermococcus onnurineus (strain NA1): nadA (B6YVQ4)
- Thermodesulfovibrio yellowstonii (strain ATCC 51303 / DSM 11347 / YP87): nadA (B5YJJ2)
- Thermosynechococcus vestitus (strain NIES-2133 / IAM M-273 / BP-1): nadA (Q8DM90)
- Thermotoga maritima (strain ATCC 43589 / DSM 3109 / JCM 10099 / NBRC 100826 / MSB8): nadA (Q9X1X7)
- Thermotoga neapolitana (strain ATCC 49049 / DSM 4359 / NBRC 107923 / NS-E): nadA (B9K7I7)
- Thermotoga petrophila (strain ATCC BAA-488 / DSM 13995 / JCM 10881 / RKU-1): nadA (A5ILT8)
- Thermotoga sp. (strain RQ2): nadA (B1LB31)
- Thermus thermophilus (strain ATCC 27634 / DSM 579 / HB8): nadA (Q5SJM4)
- Thermus thermophilus (strain ATCC BAA-163 / DSM 7039 / HB27): nadA (Q72JZ8)
- Trichodesmium erythraeum (strain IMS101): nadA (Q112B6)
- Trichormus variabilis (strain ATCC 29413 / PCC 7937) (Anabaena variabilis): nadA (Q3MBM3)
- Vibrio campbellii (strain ATCC BAA-1116): nadA (A7MTL8)
- Vibrio cholerae serotype O1 (strain ATCC 39315 / El Tor Inaba N16961): nadA (Q9KR14)
- Vibrio cholerae serotype O1 (strain ATCC 39541 / Classical Ogawa 395 / O395): nadA (A5F769)
- Vibrio cholerae serotype O1 (strain M66-2): nadA (C3LND6)
- Vibrio parahaemolyticus serotype O3:K6 (strain RIMD 2210633): nadA (Q87QT6)
- Vibrio vulnificus (strain CMCP6): nadA (Q8DAM0)
- Vibrio vulnificus (strain YJ016): nadA (Q7MJ90)
- Wigglesworthia glossinidia brevipalpis: nadA (Q8D343)
- Xylella fastidiosa (strain 9a5c): nadA (Q9PC58)
- Xylella fastidiosa (strain Temecula1 / ATCC 700964): nadA (Q87D18)
- Yersinia enterocolitica serotype O:8 / biotype 1B (strain NCTC 13174 / 8081): nadA (A1JRP2)
- Yersinia pestis: nadA (Q8ZGY8)
- Yersinia pestis (strain Pestoides F): nadA (A4TNS5)
- Yersinia pestis bv. Antiqua (strain Angola): nadA (A9R3A9)
- Yersinia pestis bv. Antiqua (strain Antiqua): nadA (Q1CAE9)
- Yersinia pestis bv. Antiqua (strain Nepal516): nadA (Q1CFN2)
- Yersinia pseudotuberculosis serotype I (strain IP32953): nadA (Q66D87)
- Yersinia pseudotuberculosis serotype IB (strain PB1/+): nadA (B2K8Q8)
- Yersinia pseudotuberculosis serotype O:1b (strain IP 31758): nadA (A7FKQ0)
- Yersinia pseudotuberculosis serotype O:3 (strain YPIII): nadA (B1JSU6)

This is EC 2.5.1.72, quinolinate synthase.
Other names: quinolinate synthetase
Class: Transferases (EC 2.-.-.-) > Transferring alkyl or aryl groups, other than methyl groups (EC 2.5.-.-) > Transferring alkyl or aryl groups, other than methyl groups (EC 2.5.1.-)
Comments:
- Quinolinate synthase catalyzes the second step in the de novo biosynthesis of NAD(+) from aspartate in some bacteria, with EC 1.4.3.16 catalyzing the first step and EC 2.4.2.19 the third step.
- In Escherichia coli, two of the residues that are involved in the [4Fe-4S] cluster binding appear to undergo reversible disulfide-bond formation that regulates the activity of the enzyme.
